PEBP1
Organism: Homo sapiens

Complexes listed under this subunit:
1. PEBP1 x2 [PDB; PDB:1beh, PDB:1bd9]
2. HT_SC_Cluster342: CTSA, PEBP1, CPVL [Compleat]
3. HT_DM_Cluster436: PEBP1, PEBP4, TBCB [Compleat; PMID 22036573]
4. HT_DM_Cluster259: PEBP1, DHRS2, DHRS4L2, DHRS4 [Compleat; PMID 22036573]